3-amino-5-hydroxybenzoyl-adenylate (cpd46355) in ModelSEED biochemistry

formula C17H18N6O9P, charge -1, mass 481.338; SMILES Nc1cc(O)cc(C(=O)OP(=O)([O-])OC[C@H]2O[C@@H](n3cnc4c(N)ncnc43)[C@H](O)[C@@H]2O)c1; InChIKey PVSSNCIXSKLYHQ-XNIJJKJLSA-M

MetaCyc CPD-25390

Consumed in:
- ACP + 3-amino-5-hydroxybenzoyl-adenylate <=> AMP + H+ (rxn57419)
- PPi + 3-amino-5-hydroxybenzoyl-adenylate => ATP + H+ + AHBA (rxn58041)